Glyoxylate and dicarboxylate metabolism in Clostridioides difficile 630
Subsystem of iCN900, a genome-scale metabolic model of Clostridioides difficile 630. It holds 11 reactions and 11 genes.

1. Glycolaldehyde dehydrogenase (GCALDD), EC 1.2.1.21
   Glycolaldehyde + H2O + Nicotinamide adenine dinucleotide → Glycolate + 2 H+ + Nicotinamide adenine dinucleotide - reduced  (cytosol)
   Genes: aldH [CD630_22060]

2. GLYFEM
   Glycolate + H+ → Acetate + CO2 + H2O + Succinate  (cytosol)

3. Formate dehydrogenase (FDH), EC 1.2.1.2
   CO2 + Nicotinamide adenine dinucleotide - reduced → Formate + Nicotinamide adenine dinucleotide  (cytosol)
   Genes: fdhF [CD630_33170] and CD630_2179 and CD630_0769

4. GLYCO
   H2O + 2-iminoacetate → Glyoxylate + Ammonium  (cytosol)
   Genes: CD630_28680

5. Serine-glyoxilate aminotransferase (SPT_syn), EC 2.6.1.45
   Glyoxylate + L-Serine ⇌ Glycine + Hydroxypyruvate  (cytosol)
   Genes: CD630_09940

6. Glycine Cleavage System (GLYCL_copy2), EC 1.4.4.2, 1.8.1.4, 2.1.2.10
   Glycine + Nicotinamide adenine dinucleotide + 5,6,7,8-Tetrahydrofolate → CO2 + 5,10-Methylenetetrahydrofolate + Nicotinamide adenine dinucleotide - reduced + Ammonium  (cytosol)
   Genes: gcvTPA [CD630_16570] and gcvH [CD630_07290]

7. Hydroxypyruvate isomerase (HPYRI), EC 5.3.1.22
   Hydroxypyruvate ⇌ 2-Hydroxy-3-oxopropanoate  (cytosol)

8. Tartronate semialdehyde reductase (TRSARr), EC 1.1.1.60
   2-Hydroxy-3-oxopropanoate + H+ + Nicotinamide adenine dinucleotide - reduced → (R)-Glycerate + Nicotinamide adenine dinucleotide  (cytosol)
   Genes: garR [CD630_28130]

9. Tartronate semialdehyde reductase (NADP) (TRSARyr)
   2-Hydroxy-3-oxopropanoate + H+ + Nicotinamide adenine dinucleotide phosphate - reduced → (R)-Glycerate + Nicotinamide adenine dinucleotide phosphate  (cytosol)
   Genes: garR [CD630_28130]

10. Formyltetrahydrofolate deformylase (FTHFD), EC 3.5.1.10
   10-Formyltetrahydrofolate + H2O → Formate + H+ + 5,6,7,8-Tetrahydrofolate  (cytosol)

11. (3R)-3-Hydroxybutanoyl-CoA hydro-lyase (HBCHLR), EC 4.2.1.55
   Crotonoyl-CoA + H2O → (R)-3-Hydroxybutyryl-CoA  (cytosol)
   Genes: crt1 [CD630_08000] or crt2 [CD630_10570]